RHEA:78799: a D-alpha-amino acid + O2 = a 2-iminocarboxylate + H2O2

Participants:
- a D-alpha-amino acid [D-α-amino acid zwitterion]: CHEBI:59871; formula C2H4NO2R, charge 0; SMILES *[C@@H]([NH3+])C(=O)[O-]
- O2 [dioxygen]: CHEBI:15379; formula O2, charge 0; SMILES O=O
- a 2-iminocarboxylate [a 2-iminiocarboxylate]: CHEBI:229578; formula C2H2NO2R, charge 0; SMILES *C(=[NH2+])C(=O)[O-]
- H2O2 [hydrogen peroxide]: CHEBI:16240; formula H2O2, charge 0; SMILES OO
Reaction SMILES (left to right): *[C@@H]([NH3+])C(=O)[O-].O=O>>*C(=[NH2+])C(=O)[O-].[H]OO[H]
Status: approved, chemically balanced.
Comment: RHEA:78799 part of RHEA:21816

Literature: PMID:29326945, PMID:10876160
